A KEGG ortholog group

## Pathways
* Two-component system (map02020)

## Functional classification
* KEGG Orthology (KO) > Brite Hierarchies > Protein families: signaling and cellular processes > Two-component system
* Two-component system > NarL family > NarX-NarL (nitrate respiration)

The ortholog described above: two-component system, NarL family, nitrate/nitrite response regulator NarL
KEGG ortholog K07684
Symbol: narL

## Genes in model organisms
* Escherichia coli K-12 MG1655: narL
* Mycobacterium tuberculosis H37Rv: narL
* Pseudomonas aeruginosa PAO1: PA2376, narL

## Cross-references
* COG: COG2197
* GO: 0000156

## References
* Lin AV and Stewart V. Functional roles for the GerE-family carboxyl-terminal domains of nitrate response regulators NarL and NarP of Escherichia coli K-12. Microbiology 156:2933-43 (2010) doi:10.1099/mic.0.040469-0
